A compound

[Properties]
- Formula: C15H24
- Exact mass: 204.1878
- Mol weight: 204.35

[Classification]
- Lipids > PR  Prenol lipids > PR01 Isoprenoids > PR0103 C15 isoprenoids (sesquiterpenes) > PR010333 Cadinane sesquiterpenoids

Name of this compound: alpha-Cadinene
KEGG compound C16815

[Cross-references]
- CAS: 24406-05-1
- PubChem: 96023339
- KNApSAcK: C00020051
- NIKKAJI: J16.697I
